A KEGG ortholog group

[Functional classification]
- KEGG Orthology (KO) > Brite Hierarchies > Protein families: genetic information processing > Chromosome and associated proteins
- Chromosome and associated proteins > Eukaryotic type > Centromeric chromatin formation proteins > Kinetochore proteins > DASH complex

Name of this ortholog: DASH complex subunit ASK1
KEGG ortholog K11566
Symbol: ASK1

[Genes in model organisms]
- Saccharomyces cerevisiae (budding yeast): ASK1
- Schizosaccharomyces pombe (fission yeast): ask1

[References]
- Westermann S et al. Formation of a dynamic kinetochore- microtubule interface through assembly of the Dam1 ring complex. Mol Cell 17:277-90 (2005) PMID:15664196
